Pathway figure: NFKB signalling pathway dictates the inflammatory responses
Paper: Understanding the Complexity of Sjögren’s Syndrome: Remarkable Progress in Elucidating NF-κB Mechanisms. Margherita Sisto, et al. J Clin Med. 2020 Sep;9(9):2821. PMC7563658, F2
Text mining of the figure suggests these Mus musculus genes: Fas, Tnf, Cxcl10, Cxcl1

Caption: NF-κB signalling pathway dictates the inflammatory responses. After its activation, it can induce the transcription of a large number of genes including pro-inflammatory cytokines, chemokines, adhesion molecules, cell cycle regulatory molecules, anti-apoptotic proteins and angiogenic factors, and thereby regulate cell proliferation, apoptosis, morphogenesis, differentiation, angiogenesis, and inflammation. The regulation of inflammation, cell proliferation and apoptosis is central to the understanding of many diseases, such as autoimmune diseases and cancer.
